Regulated entity: BARD1
Type: protein
Organism: Homo sapiens
Identifier: Q99728
Protein name: BRCA1-associated RING domain protein 1

Curated causal relations that act on it:
Ub:E2 (complex: E2 conjugating enzyme, Ubiquitin) up-regulates the activity of BARD1 by ubiquitination.
  Evidence (PMID 34199813; Homo sapiens): The ubiquitination process is mediated sequentially by three classes of enzymes consisting of a Ub-activating enzyme E1, a Ub-conjugating enzyme E2, and a Ub ligase E3. Ub is first activated by E1 in an adenosine 5′-triphosphate (ATP)-dependent manner t

CDK2 (Cyclin-dependent kinase 2) down-regulates the activity of BARD1 by phosphorylation.
  Evidence (PMID 15665273; Homo sapiens): CDK2-cyclin A1/E1 and CDK1-cyclin B1 phosphorylate BARD1 on its NH(2) terminus in vivo and in vitro. 44999999="E1" 45999998="terminus"} Here we show that the ubiquitin ligase activity of BRCA1-BARD1 is down-regulated by CDK2.